MNXR191233: bisphosphoglycerate mutase

Reaction: Glyceric acid 1,3-biphosphate (MNXM1364465) = 5 H(+) (MNXM1) + (2R)-2,3-bisphosphoglycerate (MNXM892)
Mass and charge balanced.
Compounds:
- Glyceric acid 1,3-biphosphate (MNXM1364465; chebi:89363), C3H8O10P2, charge 0, SMILES O=C(OP(=O)(O)O)C(O)COP(=O)(O)O
- H(+) (MNXM1; mnx:PROTON), H, charge 1, SMILES [H+]
- (2R)-2,3-bisphosphoglycerate (MNXM892; chebi:58248), C3H3O10P2, charge -5, SMILES O=C([O-])[C@@H](COP(=O)([O-])[O-])OP(=O)([O-])[O-]
EC numbers: 5.4.2.4 (bisphosphoglycerate mutase)

The same reaction in each source database:
- SABIO-RK 50: Glycerate 1,3-bisphosphate = 2,3-Bisphosphoglycerate
